cabozantinib
Type: chemical
Organism: Homo sapiens
Identifier: CHEBI:72317

Targets:
1. cabozantinib (chemical) down-regulates the activity of AXL by chemical inhibition. PMID 26536165
2. cabozantinib (chemical) down-regulates the activity of FLT3 by chemical inhibition. PMID 26536165
3. cabozantinib (chemical) down-regulates KDR by chemical inhibition. Other
4. cabozantinib (chemical) down-regulates the activity of KIT by chemical inhibition. PMID 26536165
5. cabozantinib (chemical) down-regulates MET by chemical inhibition. Other
6. cabozantinib (chemical) down-regulates the activity of RET by chemical inhibition. PMID 21606412